Methionine and cysteine metabolism in an organism that the file does not name
Subsystem of Published model iCB925, a genome-scale metabolic model of an organism that the file does not name. It holds 3 reactions and 6 genes.
The model file names no subsystems; reactions are grouped by the subsystem or pathway that their identifiers have in BiGG, VMH, KEGG or MetaCyc, so a group may be only a fragment of its pathway.

- ahcys + h2o => adn + hcys-L in the cytoplasm. AHC, encoded by Cbei_2441.
- mercplac + nad <=> h + mercppyr + nadh in the cytoplasm. MCLOR, encoded by Cbei_2789 or Cbei_4903.
- h2o + suchms => 2obut + h + nh4 + succ in the cytoplasm. SHSL4, encoded by Cbei_0629 or Cbei_0240 or Cbei_0239.